L-lysine 6-transaminase
Rhea reaction RHEA:21200

Enzyme classification: EC 2.6.1.36, L-lysine 6-transaminase
Equation: L-lysine + 2-oxoglutarate = (S)-2-amino-6-oxohexanoate + L-glutamate
Left side:
- L-lysine [L-lysinium(1+)]: CHEBI:32551; formula C6H15N2O2, charge 1; SMILES [NH3+]CCCC[C@H]([NH3+])C(=O)[O-]
- 2-oxoglutarate [2-oxoglutarate(2−)]: CHEBI:16810; formula C5H4O5, charge -2; SMILES O=C([O-])CCC(=O)C(=O)[O-]
Right side:
- (S)-2-amino-6-oxohexanoate [L-allysine zwitterion]: CHEBI:58321; formula C6H11NO3, charge 0; SMILES [NH3+][C@@H](CCCC=O)C(=O)[O-]
- L-glutamate [L-glutamate(1−)]: CHEBI:29985; formula C5H8NO4, charge -1; SMILES [NH3+][C@@H](CCC(=O)[O-])C(=O)[O-]
Reaction SMILES (left to right): [NH3+]CCCC[C@H]([NH3+])C(=O)[O-].O=C([O-])CCC(=O)C(=O)[O-]>>[H]C(=O)CCC[C@H]([NH3+])C(=O)[O-].[NH3+][C@@H](CCC(=O)[O-])C(=O)[O-]
Status: approved, chemically balanced.
Gene Ontology function: GO:0045484 L-lysine:2-oxoglutarate 6-transaminase activity
Cross-references: MetaCyc L-LYSINE-AMINOTRANSFERASE-RXN; KEGG R00457

Enzymes curated in Swiss-Prot (7 proteins, 7 organisms):
- Amycolatopsis lactamdurans (Nocardia lactamdurans): lat, L-lysine-epsilon aminotransferase (Q05174; experimental; PMID:10772467)
- Mycobacterium tuberculosis (strain ATCC 25618 / H37Rv): lat, L-lysine-epsilon aminotransferase (P9WQ77; experimental; PMID:16754985, PMID:16950391, PMID:26003725)
- Pyrococcus horikoshii (strain ATCC 700860 / DSM 12428 / JCM 9974 / NBRC 100139 / OT-3): PH1423, Ornithine aminotransferase (O50131; experimental; PMID:35337912)
- Streptomyces clavuligerus: lat, L-lysine-epsilon aminotransferase (Q01767; physiological direction left-to-right; experimental; PMID:17288446, PMID:8579831, PMID:8900065, PMID:9172431)
- Thermococcus kodakarensis (strain ATCC BAA-918 / JCM 12380 / KOD1) (Pyrococcus kodakaraensis (strain KOD1)): TK2101, Ornithine aminotransferase (Q5JEW1; experimental; PMID:29352105)
- Mycobacterium bovis (strain ATCC BAA-935 / AF2122/97): lat, L-lysine-epsilon aminotransferase (P63510; by similarity)
- Mycobacterium tuberculosis (strain CDC 1551 / Oshkosh): lat, L-lysine-epsilon aminotransferase (P9WQ76; by similarity)

Literature: PMID:4088080, PMID:1901854
